a (2R,3R)-flavan-3-ol (cpd37499) in ModelSEED biochemistry

formula C15H4O2R10, charge 0; SMILES *c1c(*)c(*)c([C@H]2Oc3c(*)c(*)c(*)c(*)c3C(*)[C@H]2O)c(*)c1*

Synonyms: (2R,3R)-flavan-3-ols

ChEBI 134086

Consumed in:
- 2 NAD + a (2R,3R)-flavan-3-ol <=> 2 NADH + 2 H+ + an anthocyanidin with a 3-hydroxy group (rxn48698)
- 2 NADP + a (2R,3R)-flavan-3-ol <=> 2 NADPH + 2 H+ + an anthocyanidin with a 3-hydroxy group (rxn48699)